TP receptor
Class: G protein-coupled receptor
Family: Prostanoid receptors
Genes: human TBXA2R; mouse Tbxa2r; rat Tbxa2r

Ligands:
1. Endogenous: PGE2 (agonist, full agonist; pKi 4.5; human; PMID 10634944)
2. Endogenous: PGF2α (agonist, full agonist; pKi 5.1; human; PMID 10634944)
3. Approved drug: iloprost (agonist, full agonist; pKi 5.2; human; PMID 10634944)
4. 10,10-difluoro TXA2 (agonist, full agonist; pKd 7.0; human; PMID 2748606)
5. AGN 191976 (agonist, full agonist; pEC50 7.8; human; PMID 8882612)
6. AGN192093 (agonist, selective; pEC50 8.9; rat; PMID 8882612)
7. EP 171 (agonist, full agonist; pKi 8.5; human; PMID 2743082)
8. I-BOP (agonist, selective; pKd 8.9-9.3; human; PMID 1830308)
9. I-BOP (agonist, full agonist; pKi 9.3; mouse; PMID 9313928)
10. MB-28767 (agonist, full agonist; pKi 6.5; human; PMID 10634944)
11. SQ 26655 (agonist, full agonist; pEC50 9.1; rat; PMID 4067988)
12. STA2 (agonist, selective; pIC50 6.4-7.1; human; PMID 8242228)
13. STA2 (agonist, full agonist; pKi 7.9; mouse; PMID 9313928)
14. U46609 (agonist, full agonist; pKi 8.4; human; PMID 1434130)
15. U46619 (agonist, full agonist; pKi 7.2; mouse; PMID 9313928)
16. U46619 (agonist, full agonist, selective; pKi 7.5; human; PMID 10634944)
17. [125I]BOP (agonist, full agonist; pKd 8.7; human; PMID 2530338)
18. [3H]U46619 (agonist, full agonist; pKd 7.8; human; PMID 10634944)
19. butaprost (free acid form) (agonist, full agonist; pKi 4.7; human; PMID 10634944)
20. carbacyclin (agonist, full agonist; pKi 4.7; human; PMID 10634944)
21. carbocyclic thromboxane A2 (agonist, full agonist; pKi 6.5; human; PMID 1434130)
22. cloprostenol (agonist, full agonist; pKi 5.2; human; PMID 10634944)
23. fluprostenol (agonist, full agonist; pKi 4.3; human; PMID 10634944)
24. AH23848 (antagonist; pKi 6.2; human; PMID 10634944)
25. GW 627368 (antagonist; pKi 6.9; pig; PMID 15655509)
26. I-SAP (antagonist; pKd 9.3; human; PMID 1386885)
27. ICI 192605 (antagonist; pIC50 7.2; human; PMID 8859002)
28. KW-3635 (antagonist; pKi 8.9; human; PMID 1434130)
29. NTP42 (antagonist, selective; pIC50 7.2; human)
30. NTP42 (antagonist, selective; pIC50 8.1; human)
31. ONO-3708 (antagonist, selective; pKi 7.4-8.9; human; PMID 3008368)
32. ONO-8711 (antagonist; pKi 7.1; human; PMID 10537280)
33. PBT-3 (antagonist; pIC50 5.9; human; PMID 14560042)
34. PBT-3 (antagonist; pIC50 6.7; human; PMID 14560042)
35. S-5751 (antagonist; pKi 7.6; human; PMID 11454901)
36. SQ-29548 (antagonist; pKi 7.9; mouse; PMID 9313928)
37. SQ-29548 (antagonist, selective; pKi 8.1-9.1; human; PMID 16604093, 10634944, 2975605)
38. [125I]PTA-OH (antagonist; pKd 7.7; human; PMID 3594077)
39. [125I]SAP (antagonist; pKd 7.7-9.3; human; PMID 1386885)
40. [125I]SQ-29548 (antagonist; pKd 8.3; human; PMID 2968449)
41. [3H]S-145 (antagonist; pKd 8.9; human; PMID 1825698)
42. [3H]S-145 (antagonist; pKd 8.5; mouse; PMID 1375456)
43. [3H]SQ-29548 (antagonist; pKd 9.0; rat; PMID 7635958)
44. [3H]SQ-29548 (antagonist; pKd 7.4-8.2; human; PMID 16604093, 10634944)
45. daltroban (antagonist; pKi 7.7; human; PMID 1434130)
46. domitroban (antagonist; pKi 9.2; mouse; PMID 9313928)
47. domitroban (antagonist; pKi 9.6; human; PMID 1833018)
48. ifetroban (antagonist, selective; pKi 8.1-8.4; human; PMID 8437108)
49. laropiprant (antagonist; pKi 6.1; human; PMID 17882161)
50. ramatroban (antagonist; pKi 8.0; human; PMID 1387312)
51. terutroban (antagonist; pIC50 6.5; human; PMID 9871769)
52. vapiprost (antagonist, selective; pKi 8.3-9.4; human; PMID 8242228, 2527074)
53. vapiprost (antagonist; pKi 7.9; mouse; PMID 9313928)

Rank order of potency: thromboxane A2 = PGH2 >> PGD2, PGE2, PGF2α, PGI2 (Human)
Rank order of potency: thromboxane A2 = PGH2 >> PGD2, PGE2, PGF2α, PGI2 (None)